Category: Synaptic vesicle membrane
Organism: Homo sapiens
Source: UniProt location, location

Members (71):
- AMPH, ATP2B1, ATP6AP1, ATP6AP2, ATP6V0A1, ATP6V0C, ATP6V0E2, ATP6V1B2, ATP6V1C1, ATP6V1E1, ATP6V1F, BCL2L1, BSN, CBARP, DGKI, DMXL2, DNM1L, DOC2A, ICA1, LAMP5, LRRK2, MCTP1, OTOF, PRRT2, PTPRN2, PTPRS, RAB11B, RPH3A, SCAMP5, SEMA4C, SEPTIN8, SLC17A5, SLC17A6, SLC17A7, SLC17A8, SLC18A1, SLC18A2, SLC18A3, SLC18B1, SLC30A3, SLC35D3, SLC35F1, SLC35G2, SLC4A8, SLC5A7, SLC6A17, SLC9B2, SNAPIN, STX1A, SV2A
- SV2B, SV2C, SVOP, SYN3, SYNGR1, SYNGR2, SYNGR3, SYNPR, SYP, SYT1, SYT12, SYT2, SYT5, SYT6, SYT7, SYT9, TMEM163, TPRG1L, VAMP1, VAMP2, ZNRF1